BioModels MODEL9088169066: Abu-Soud1999_NMArginine

Publication: PMID 10493814

Compartments: default_compartment (size 1e-18); geometry (size 1.6667e-18)

Species
- Im_minus_nNOS [geometry]: initial 1
- Imidazole [geometry]: initial 0
- NM_minus_Arginine [geometry]: initial 6000
- nNOS_minus_NM_minus_Arginine [geometry]: initial 0
- Im_minus_nNOS_minus_NM_minus_Arginine [geometry]: initial 0

Reactions
1. Imidazole_release: Im_minus_nNOS_minus_NM_minus_Arginine [geometry] <=> nNOS_minus_NM_minus_Arginine [geometry] + Imidazole [geometry]
   rate = kf * Im_minus_nNOS_minus_NM_minus_Arginine - kb * nNOS_minus_NM_minus_Arginine * Imidazole
   with kf = 4.5e-17 litre second^-1, kb = 3.33333e-19 litre^2 10^-6 mole^-1 second^-1
   Release of Imidazole from complex of NM-Arginine and Imidazole bound rat brain neuronal Nitric Oxide Synthase. Abu-Soud HM et al. Biochemistry. 1999 21;38(38):12446-51
2. NM_minus_Arginine_binding: NM_minus_Arginine [geometry] + Im_minus_nNOS [geometry] <=> Im_minus_nNOS_minus_NM_minus_Arginine [geometry]
   rate = kf * NM_minus_Arginine * Im_minus_nNOS - kb * Im_minus_nNOS_minus_NM_minus_Arginine
   with kf = 4.16667e-17 litre^2 10^-6 mole^-1 second^-1, kb = 7.08333e-14 litre second^-1
   Binding of NM-Arginine to Imidazole bound rat brain neuronal Nitric Oxide Synthase. Only Kd is known, Kf and Kb need to be approximated accordingly to match kinetic profiles. Due to lack of appropriate graphs the choice of Kf and Kb here is arbitrary and matches only the Kd. Kd = 1.7mM = 1700uM Abu-Soud HM et al. Biochemistry. 1999 21;38(38):12446-51